MNXR167982: reaction in the MetaNetX namespace

Reaction: (9Z)-octadecenoate + H(+) + 2-acetyl-sn-glycero-3-phosphocholine = 1-O-(9Z)-octadecenoyl-2-O-acetyl-sn-glycero-3-phosphocholine + H2O
Mass and charge balanced.
Compounds:
- (9Z)-octadecenoate (MNXM1364393; chebi:30823), C18H33O2, charge -1, SMILES CCCCCCCC/C=C\CCCCCCCC(=O)[O-]
- H(+) (MNXM1; mnx:PROTON), H, charge 1, SMILES [H+]
- 2-acetyl-sn-glycero-3-phosphocholine (MNXM92878; chebi:78045), C10H22NO7P, charge 0, SMILES CC(=O)O[C@H](CO)COP(=O)([O-])OCC[N+](C)(C)C
- 1-O-(9Z)-octadecenoyl-2-O-acetyl-sn-glycero-3-phosphocholine (MNXM69650; chebi:78044), C28H54NO8P, charge 0, SMILES CCCCCCCC/C=C\CCCCCCCC(=O)OC[C@H](COP(=O)([O-])OCC[N+](C)(C)C)OC(C)=O
- H2O (WATER; mnx:WATER), H2O, charge 0, SMILES [H]O[H]

The same reaction in each source database:
- Rhea 41320: 1-O-(9Z)-octadecenoyl-2-O-acetyl-sn-glycero-3-phosphocholine + H2O = 2-acetyl-sn-glycero-3-phosphocholine + (9Z)-octadecenoate + H(+)
